Organisms with evidence: Homo sapiens, Rattus norvegicus, Sus scrofa
Source: MetaCyc

Steps:
1. glutathione + RX => a glutathione-S-conjugate + HX (EC 2.5.1.18)
   enzyme: glutathione S-transferase [Arabidopsis thaliana], encoded by GSTU24 (At1g17170), GSTU19 (At1g78380), GSTF8 (At2g47730)
   enzyme: glutathione S-transferase [Homo sapiens], encoded by GSTA1 (P08263) + GSTA2 (P09210), GSTA2 (P09210), GSTA1 (P08263)
   enzyme: glutathione transferase [Saccharomyces cerevisiae], encoded by GTT2 (YLL060C); located in nucleus
   enzyme: glutathione transferase [Saccharomyces cerevisiae], encoded by GTT1 (YIR038C); located in endoplasmic reticulum membrane, endoplasmic reticulum
   enzyme: glutathione S-transferase [Homo sapiens], encoded by GSTZ1 (O43708); located in cytoplasm
   enzyme: glutathione S-transferase, gene not recorded (protein glutathione transferase subunit)
2. a glutathione-S-conjugate + ATP + H2O => a glutathione-S-conjugate [out] + ADP + phosphate + H+ (EC 7.6.2.3)
   enzyme: glutathione S-conjugate transport [Saccharomyces cerevisiae], encoded by YCF1 (YDR135C), YBT1 (YLL048C)
3. a glutathione-S-conjugate + H2O => an (L-cysteinylglycine)-S-conjugate + L-glutamate (EC 3.4.19.13)
   enzyme: glutathione S-conjugate γ-glutamate hydrolase [Saccharomyces cerevisiae], encoded by ECM38 (YLR299W); located in vacuolar membrane, storage vacuole
   enzyme: glutathioneS-conjugate γ-glutamate hydrolase, gene not recorded
   enzyme: glutathione-S-conjugate γ-glutamate hydrolase, gene not recorded (protein γ-glutamyltransferase 5 small subunit + γ-glutamyltransferase 5 large subunit)
   enzyme: glutathione-S conjugate γ-glutamyl hydrolase [Arabidopsis thaliana], encoded by GGT4 (At4g29210); located in vacuole
   enzyme: glutathioneS-conjugate gamma-glutamate hydrolase [Homo sapiens], encoded by GGT5
   enzyme: glutathioneS-conjugate gamma-glutamate hydrolase [Homo sapiens], encoded by GGT1 (P19440); located in membrane
4. an (L-cysteinylglycine)-S-conjugate + H2O => an L-cysteine-S-conjugate + glycine (EC 3.4.13.23)
   enzyme: cysteinylglycine-(S) conjugate dipeptidase [Corynebacterium striatum], encoded by tpdA (B2KZE7); inhibited by o-phenanthroline, dipicolinate
   enzyme: [Cys-Gly]-S-conjugate dipeptidase [Rattus norvegicus], encoded by LAP3 (Q68FS4)
   enzyme: [Cys-Gly]-S-conjugate dipeptidase [Rattus norvegicus], encoded by Anpep (P15684); activated by Zn2+ (allosteric); inhibited by bestatin
5. an L-cysteine-S-conjugate => a thiol + 2-aminoprop-2-enoate
   enzyme: kynurenine aminotransferase I [Saccharomyces cerevisiae], encoded by IRC7 (YFR055W); located in cytoplasm
   enzyme: kynurenine aminotransferase I [Saccharomyces cerevisiae], encoded by STR3 (YGL184C); located in peroxisomal membrane
   enzyme: kynurenine aminotransferase I [Corynebacterium striatum], encoded by metC (Q64HC5)
   enzyme: kynurenine aminotransferase I [Streptococcus anginosus], encoded by lcd (Q8L0M8)
   enzyme: kynurenine aminotransferase I [Homo sapiens], encoded by CCBL2 (Q6YP21), CCBL1 (Q16773)
   enzyme: kynurenine aminotransferase I [Arabidopsis thaliana], encoded by CBL1 (At3g57050)
6. 2-aminoprop-2-enoate => 2-iminopropanoate (spontaneous)
   enzyme: Cystine lyase CORI3 [Arabidopsis thaliana], encoded by CORI3 (At4g23600)
   enzyme: Cystathionine gamma-lyase [Homo sapiens], encoded by CTH (P32929)
   enzyme: Putative cystathionine beta-lyase [Saccharomyces cerevisiae], encoded by IRC7 (YFR055W); located in cytoplasm
   enzyme: Cystathionine beta-lyase [Saccharomyces cerevisiae], encoded by STR3 (YGL184C); located in peroxisomal membrane
   enzyme: Cysteine-S-conjugate beta-lyase [Corynebacterium striatum], encoded by metC (Q64HC5)
   enzyme: enzyme [Streptococcus anginosus], encoded by lcd (Q8L0M8)
   enzyme: Kynurenine--oxoglutarate transaminase 3 [Homo sapiens], encoded by CCBL2 (Q6YP21)
   enzyme: Kynurenine--oxoglutarate transaminase 1 [Homo sapiens], encoded by CCBL1 (Q16773)
   enzyme: Cystathionine beta-lyase, chloroplastic [Arabidopsis thaliana], encoded by CBL1 (At3g57050)
   enzyme: Cysteine synthase B [Escherichia coli], encoded by cysM (b2421); located in cytosol
   enzyme: Cysteine synthase A [Escherichia coli], encoded by cysK (b2414); located in cytosol
   enzyme: L-cysteate sulfo-lyase [Ruegeria pomeroyi], encoded by cuyA (SPOA0158)
   enzyme: L-cysteate sulfo-lyase [Roseovarius nubinhibens], encoded by cuyA (ISM_09626)
   enzyme: D-cysteine desulfhydrase [Escherichia coli], encoded by dcyD (b1919); located in cytosol
   enzyme: L-serine dehydratase/L-threonine deaminase [Homo sapiens], encoded by SDS (P20132)
   enzyme: Serine dehydratase-like [Homo sapiens], encoded by SDSL (Q96GA7)
   enzyme: L-threonine dehydratase catabolic TdcB [Escherichia coli], encoded by tdcB (b3117); located in cytosol
   enzyme: enzyme [Corynebacterium sp.], encoded by sdaA (Q8NQ09)
   enzyme: L-serine dehydratase TdcG [Escherichia coli], encoded by tdcG (b4471)
   enzyme: L-serine dehydratase 1 [Escherichia coli], encoded by sdaA (b1814); located in cytosol
   enzyme: L-serine dehydratase 2 [Escherichia coli], encoded by sdaB (b2797)
   enzyme: D-serine dehydratase [Escherichia coli], encoded by dsdA (b2366); located in cytosol
   enzyme: D-serine dehydratase [Gallus gallus], encoded by chDSD (A9CP13)
   enzyme: enzyme [Fusobacterium nucleatum], encoded by cdl (Q8L0X3)
   enzyme: Protein MalY [Escherichia coli], encoded by malY (b1622); located in cytosol
   enzyme: Cystathionine beta-lyase MetC [Escherichia coli], encoded by metC (b3008); located in cytosol
   enzyme: UPF0597 protein YhaM [Escherichia coli], encoded by cyuA (b4470); located in cytosol
   enzyme: Tryptophanase [Escherichia coli], encoded by tnaA (b3708); located in cytosol
7. 2-iminopropanoate + H2O => pyruvate + ammonium (EC 3.5.99.10; spontaneous)
   enzyme: 2-iminopropanoate deaminase [Salmonella enterica], encoded by ridA (STM4458)
8. an L-cysteine-S-conjugate + acetyl-CoA => a mercapturate + coenzyme A + H+ (EC 2.3.1.80)
   enzyme: cysteine-S-conjugate N-acetyltransferase [Homo sapiens], encoded by NAT8 (Q9UHE5); located in extracellular space, cytoplasm, endoplasmic reticulum membrane, endoplasmic reticulum
   enzyme: cysteine-S-conjugate N-acetyltransferase [Sus scrofa], encoded by Nat8 (A0A287A7R1); inhibited by N-ethylmaleimide, p-chloromercuribenzoate; located in smooth endoplasmic reticulum membrane
   enzyme: cysteine-S-conjugate N-acetyltransferase [Rattus norvegicus], encoded by Nat8 (Q9QXT3)
   follows step 4

Genes (45): GSTU24, GSTA1, GSTA2, GTT2, GTT1, GSTU19, GSTZ1, GSTF8, YCF1, YBT1, ECM38, GGT4, GGT5, GGT1, tpdA, LAP3, Anpep, IRC7, STR3, metC, lcd, CCBL2, CCBL1, CBL1, CORI3, CTH, cysM, cysK, cuyA, dcyD, SDS, SDSL, tdcB, sdaA, tdcG, sdaB, dsdA, chDSD, cdl, malY, cyuA, tnaA, ridA, NAT8, Nat8

The pathway described above is: glutathione-mediated detoxification I

Identifier: PWY-4061
Pathway class: Detoxification; Degradation/Utilization/Assimilation - Other
Linked pathways: a thiol -> oxidation and/or methylation; a mercapturate -> export from the cell
Expected taxonomic range: Opisthokonta
References: PMID 4892500, 15627473, 1939239, 8145281, 4024656, 5627473, 11876405, 9045797, 9755286, 12480900

Summary:
Please note: This is a general detoxification pathway, where the first step can be catalyzed by many different enzymes, collectively known as glutathione transferases, or GSTs. In the first reaction, R may be an aliphatic, aromatic or heterocyclic group, and X may be a sulfate, nitrile or halide group.

General Background

Thiols play several major roles in the cell; they help maintain the redox balance, keeping a reduced environment (see the pathway glutathione redox reactions II), they fight reactive oxygen and nitrogen species (ROS and NOS, respectively), and they are involved in the detoxification of many other toxins and stress-inducing factors.

In most organisms the major thiol is the tripeptide glutathione (γ-Glu-Cys-Gly, known as GSH). GSH is active against toxins by a process that involves multiple enzymes, and in the case of eukaryotes, occurs across multiple organs.

About This Pathway

In this important detoxification mechanism GSH binds to electrophilic chemicals, forming conjugates which are exported from the cell. These conjugation reactions have been demonstrated for a multitude of foreign chemicals, as well as endogenous reactive intermediates. GSH has been shown to form thioether conjugates with leukotrienes, a prostaglandin, hepoxilin, nitric oxide, hydroxyalkenals, L-ascorbate, L-dopa, dopamine, and maleate, and it forms thioesters with L-cysteine, coenzyme A, proteins, and other cellular thiols [PMID 9755286]. In addition, GSH also binds endogenous metals, such as copper, selenium, chromium, and zinc, via nonenzymatic reactions.

The first step is catalyzed by glutathione S-transferase, a family of enzymes found mainly in the cytosol. Once formed, the GSH-toxin conjugates are metabolized by the same degradative enzymes that metabolize GSH (see γ-glutamyl cycle). The GSH-toxin conjugate is transported out of the cell, where it is subsequently degraded by γ-glutamyl hydrolase or γ-glutamyl transpeptidase, and dipeptidases. The breakdown products of the GSH-toxin conjugates (glutamate and glycine) are reabsorbed and can be used for GSH synthesis. The an L-cysteine-S-conjugate that is left is also transported back into the cell, where it can be metabolized in different ways.

One route is the acetylation of the amino group of the cysteinyl residue by intracellular N-acetyltransferases to form the corresponding mercapturic acids (N-acetylcysteine S-conjugates). The addition of the N-acetylcysteine moiety generally increases the compound's polarity and water solubility, and converts neutral compounds to anions, facilitating their transport across cell membranes and their excretion from the organism [PMID 4892500]. Mercapturic acids are released into the circulation or bile [PMID 1939239]; some are eventually excreted in urine, and some may undergo further metabolism.

A second route for an L-cysteine-S-conjugate is the breakage of the carbon-sulfur bond, catalyzed by cysteine-S-conjugate β-lyase resulting in the formation of thiols, pyruvate and ammonia [PMID 4024656, 9045797, 15627473]. This enzymatic activity has been shown in both eukaryotes [PMID 5627473] and prokaryotes [PMID 12480900]. The thiols which are produced in this reaction are most likely oxidized to sulfonates, or methylated to methylsulfinyl or methylsulfonyl derivatives.

Yet additional fates for an L-cysteine-S-conjugate are possible. It has been shown that these compounds can be substrates for other enzymes, including aminotransferase and L-amino acid oxidase [PMID 15627473].

While this pathway has been studied in detail in eukaryotes, considerably less in known about bacteria. Recent sequencing projects of bacterial genomes have revealed the presence of numerous glutathione S-transferase genes in many microbes [PMID 9045797, 11876405]. Biochemical evidence for the activity of such enzymes is also abundant. It has also been shown that glutathione conjugates can be metabolized to cysteine conjugates by the action of soil microorganisms, although the specific enzymes involved in the process have not been identified [Field96]. It seems that bacteria are more likely to continue by the cysteine conjugate lyase route, as there are several reports for this activity in bacteria [PMID 4024656, 12480900].
